Pathway figure: Cellular and physiological responses controlled by higher relative amount of p47/p44
Paper: Alternative Mechanisms of p53 Action During the Unfolded Protein Response. Leïla T. S. Fusée, et al. Cancers (Basel). 2020 Feb;12(2):401. PMC7072472, F2
Automatic matches of the figure's words to Homo sapiens gene names (unchecked): GTF2H2, IFI44, WDR77, H3P33, ING1, PLEK, CLEC11A, AKAP13, NSFL1C, H3P37, IGF1R, MAPT

Caption: Cellular and physiological responses controlled by higher relative amount of p47/p44. Increased expression of p47/p44 in different tissues and circumstances leads to diverse outputs. High expression of p44 (mouse homolog of p47) promotes differentiation of embryonic stem cells (ESCs) [] and senescence of several mice tissues leading to a premature aging phenotype through hyper-activation of insulin-like growth factor receptor (IGF-1R) []. In normal mice brain tissue, p44-induced expression of Tau kinases results in hyper-phosphorylation of Tau and neuron deficit and cognitive decline []. Although elevated expression of p47 was also reported in neural progenitors and in glioblastoma (GBM) samples, the signaling pathway involved is yet unknown [].
